Curated chemical-gene interactions, Comparative Toxicogenomics Database
Organism: Drosophila melanogaster

Interactions in context:
- SLC18A2 protein alternative form affects the transport of the compound (PMID 15849736)

Compound: Serotonin (MeSH D012701)
